PSF2 (SGD:S000003608)
Organism: Saccharomyces cerevisiae S288C
Type: Gene Ontology causal activity model

Annotated activities:
- PSF2 has no recorded molecular function [no data found: GO_REF:0000015]
- PSF2 acts in double-strand break repair via break-induced replication [mutant phenotype: PMID 20516198]
- PSF2 acts in DNA-templated DNA replication [genetic interaction: PMID 12730134]
Other statements:
- PSF2 (located in nuclear replication fork) [direct assay: PMID 16103218]
- PSF2 (located in nucleus) [direct assay: PMID 15282802]
- PSF2 (part of CMG complex) [direct assay: PMID 26524492]
- PSF2 (part of DNA replication preinitiation complex) [physical interaction: PMID 12730134]
- PSF2 (part of GINS complex) [physical interaction: PMID 12730134]